A biosynthetic gene cluster
Organism: Aspergillus oryzae RIB40 (NCBI taxon 510516)
Biosynthetic class: terpene
Locus: BA000051.1, positions 3489600-3513098
Annotation: completeness unknown, quality questionable.

Genes, in cluster order
AO090026000585 (BAE60013.1; 1338 aa, - strand). predicted role: biosynthetic; domain order AMP-binding - PCP - Condensation_DCL
AO090026000584 (BAE60012.1; 512 aa, - strand). predicted role: biosynthetic, additional; domains p450
AO090026000582 (BAE60011.1; 291 aa, - strand)
AO090026000581 (BAE60010.1; 512 aa, + strand). predicted role: biosynthetic, additional; domains p450
AO090026000580 (BAE60009.1; 261 aa, + strand). predicted role: biosynthetic, additional; domain order PKS_KR
AO090026000579 (BAE60008.1; 521 aa, - strand). predicted role: biosynthetic, additional; domains p450
AO090026000578 (BAE60007.1; 471 aa, + strand). predicted role: biosynthetic, additional; domains Transferase
AO090026000577 (BAE60006.1; 564 aa, + strand). predicted role: transport
AO090026000576 (BAE60005.1; 201 aa, + strand)
AO090026000575 (BAE60004.1; 500 aa, - strand). predicted role: biosynthetic, additional; domains p450

References: PMID 27628599, PMID 26126743, doi:10.1016/s0040-4039(01)82862-8

This cluster makes astellolide A (MIBiG BGC0001518).

Compounds
astellolide A: C26H30O8, 470.1941 Da; SMILES CC(=O)OC[C@]1(CCC[C@]2([C@H]1[C@@H](CC3=C2COC3=O)OC(=O)C4=CC=CC=C4)COC(=O)C)C; structure evidence: X-ray crystallography [doi:10.1016/s0040-4039(01)82862-8]; NMR [doi:10.1016/s0040-4039(01)82862-8]; database ids pubchem:101277333, npatlas:NPA015959